A KEGG ortholog group

Functional classification:
- KEGG Orthology (KO) > Brite Hierarchies > Protein families: genetic information processing > Transcription factors
- Transcription factors > Eukaryotic type > Other transcription factors > NAC

The ortholog described above: NAC domain-containing protein
KEGG ortholog K28552
Symbol: SNAC-A, ATAF

Genes in model organisms:
- Arabidopsis thaliana (thale cress): ATAF1, NAC019, NAC032, NAC3, RD26, ATAF2, NAC102
- Oryza sativa japonica (Japanese rice): NAC048, B1148D12.1, 4334553, 4338832, NAC067, NAC071

References:
- Takasaki H et al. SNAC-As, stress-responsive NAC transcription factors, mediate ABA-inducible leaf senescence. Plant J 84:1114-23 (2015) doi:10.1111/tpj.13067
- Ooka H et al. Comprehensive analysis of NAC family genes in Oryza sativa and Arabidopsis thaliana. DNA Res 10:239-47 (2003) doi:10.1093/dnares/10.6.239
